Propanil
Homo sapiens, Comparative Toxicogenomics Database, MeSH D011411

Propanil results in decreased expression of mRNA:
- HMGCS1, IDI1, SQLE, ZNF628 (PMID 24356939)

Propanil results in increased expression of mRNA:
- DNAJB1, ZBED8, HSPA1B (PMID 24356939)

Propanil results in decreased expression of protein:
- TNF (PMID 17355946)

Interactions in context:
- Dihydrotestosterone inhibits the reaction [Propanil results in increased activity of AR protein] (PMID 15064155)
- Propanil inhibits the reaction [[6-fluorotestosterone co-treated with Norgestrel] binds to and results in increased activity of AR protein] (PMID 33049310)
- Propanil binds to and results in increased activity of ESR1 protein (PMID 33049310)
- Propanil promotes the reaction [Lipopolysaccharides results in increased secretion of IL6 protein] (PMID 17585980)
- Propanil binds to and results in increased activity of NR1I2 protein (PMID 33049310)
- Propanil binds to and results in increased activity of PPARG protein (PMID 33049310)
- Propanil binds to and results in increased activity of THRA protein (PMID 33049310)
- Propanil binds to and results in increased activity of THRB protein (PMID 33049310)

Effects on cell and tissue processes:
- Propanil results in increased cellular response to DNA damage stimulus, in Hep G2 Cells (PMID 19591892)
- [[Pesticides results in increased abundance of Propanil] which results in increased positive regulation of thyroid hormone generation] which results in increased abundance of Thyroxine, in Serum (PMID 31362416)
- [[Pesticides results in increased abundance of Propanil] which results in increased positive regulation of thyroid hormone generation] which results in increased abundance of Triiodothyronine, in Serum (PMID 31362416)
